A biochemical reaction

Equation:
5-Valerolactone + H2O <=> 5-Hydroxypentanoate

Compounds:
* H2O (C00001, H2O)
* 5-Valerolactone (C02240, C5H8O2)
* 5-Hydroxypentanoate (C02804, C5H10O3)

Substrate-product pairs:
* 5-Valerolactone / 5-Hydroxypentanoate (RC00983)

This reaction is 5-valerolactone lactonohydrolase.
KEGG reaction R10980

Enzymes:
* (EC 3.1.1.-)
